A KEGG ortholog group

Pathways:
  ATP-dependent chromatin remodeling (map03082)

Functional classification:
  KEGG Orthology (KO) > Brite Hierarchies > Protein families: genetic information processing > Chromosome and associated proteins
  Chromosome and associated proteins > Eukaryotic type > Chromatin remodeling factors > CHRAC complex

This ortholog is chromatin accessibility complex protein 1.
KEGG ortholog K11656
Symbol: CHRAC1, CHRAC15

Genes in model organisms:
  Homo sapiens (human): CHRAC1
  Mus musculus (house mouse): Chrac1
  Drosophila melanogaster (fruit fly): Chrac-16
  Rattus norvegicus (rat): Chrac1
  Danio rerio (zebrafish): chrac1

References:
  Kukimoto I et al. The histone-fold protein complex CHRAC-15/17 enhances nucleosome sliding and assembly mediated by ACF. Mol Cell 13:265-77 (2004) doi:10.1016/S1097-2765(03)00523-9
